One subsystem of hanpo-GEM, a genome-scale metabolic model of Ogataea polymorpha: 22 reactions and 15 genes.

1. 2-aceto-2-hydroxybutanoate synthase, EC 2.2.1.6
   2-oxobutanoate + H+ + pyruvate → (S)-2-acetyl-2-hydroxybutanoate + carbon dioxide  (mitochondrion)
   Genes: (Hanpo2_15610 and Hanpo2_15448) or Hanpo2_15448
   Evidence: PMID 8972574

2. ketol-acid reductoisomerase (2-aceto-2-hydroxybutanoate), EC 1.1.1.86
   (S)-2-acetyl-2-hydroxybutanoate + H+ + NADPH → (2R,3R)-2,3-dihydroxy-3-methylpentanoate + NADP(+)  (mitochondrion)
   Genes: Hanpo2_44799
   Evidence: PMID 3027658

3. dihydroxy-acid dehydratase (2,3-dihydroxy-3-methylpentanoate), EC 4.2.1.9
   (2R,3R)-2,3-dihydroxy-3-methylpentanoate → (S)-3-methyl-2-oxopentanoate + H2O  (mitochondrion)
   Genes: Hanpo2_103051
   Evidence: PMID 14576278

4. isoleucine transaminase, EC 2.6.1.42
   2-oxoglutarate + L-isoleucine ⇌ (S)-3-methyl-2-oxopentanoate + L-glutamate  (mitochondrion)
   Genes: Hanpo2_15169
   Evidence: PMID 8798704

5. leucine transaminase, EC 2.6.1.42
   2-oxoglutarate + L-leucine ⇌ 4-methyl-2-oxopentanoate + L-glutamate  (mitochondrion)
   Genes: Hanpo2_15169
   Evidence: PMID 8798704

6. valine transaminase, mitochondiral, EC 2.6.1.42
   2-oxoglutarate + L-valine ⇌ 3-methyl-2-oxobutanoate + L-glutamate  (mitochondrion)
   Genes: Hanpo2_15169
   Evidence: PMID 9748245

7. 3-methyl-2-oxobutanoate hydroxymethyltransferase, EC 2.1.2.11
   3-methyl-2-oxobutanoate + 5,10-methylenetetrahydrofolate + H2O → 2-dehydropantoate + THF  (mitochondrion)
   Genes: Hanpo2_97555

8. 2-dehydropantoate 2-reductase, EC 1.1.1.169
   2-dehydropantoate + H+ + NADPH → (R)-pantoate + NADP(+)  (cytoplasm)
   Genes: Hanpo2_100410

9. pantothenate synthase, EC 6.3.2.1
   (R)-pantoate + ATP + beta-alanine → (R)-pantothenate + AMP + diphosphate + H+  (cytoplasm)
   Genes: Hanpo2_16185

10. 2-oxo-4-methyl-3-carboxypentanoate decarboxylation, EC 2.6.1.42
   (2S)-2-isopropyl-3-oxosuccinate + H+ → 4-methyl-2-oxopentanoate + carbon dioxide  (cytoplasm)
   Genes: Hanpo2_15169

11. leucine transaminase, EC 2.6.1.42
   2-oxoglutarate + L-leucine ⇌ 4-methyl-2-oxopentanoate + L-glutamate  (cytoplasm)
   Genes: Hanpo2_15169
   Evidence: PMID 9748245

12. isoleucine transaminase, EC 2.6.1.42
   2-oxoglutarate + L-isoleucine ⇌ (S)-3-methyl-2-oxopentanoate + L-glutamate  (cytoplasm)
   Genes: Hanpo2_15169
   Evidence: PMID 8798704

13. valine transaminase, EC 2.6.1.42
   2-oxoglutarate + L-valine ⇌ 3-methyl-2-oxobutanoate + L-glutamate  (cytoplasm)
   Genes: Hanpo2_15169
   Evidence: PMID 9748245

14. 2-oxo-4-methyl-3-carboxypentanoate decarboxylation, EC 2.6.1.42
   (2S)-2-isopropyl-3-oxosuccinate + H+ → 4-methyl-2-oxopentanoate + carbon dioxide  (mitochondrion)
   Genes: Hanpo2_15169

15. acetolactate synthase, EC 2.2.1.6
   H+ + 2 pyruvate → 2-acetyllactic acid + carbon dioxide  (mitochondrion)
   Genes: (Hanpo2_15610 and Hanpo2_15448) or Hanpo2_15448
   Evidence: PMID 8972574

16. acetohydroxy acid isomeroreductase, EC 1.1.1.86
   2-acetyllactic acid + H+ + NADPH → (R)-2,3-dihydroxy-3-methylbutanoate + NADP(+)  (mitochondrion)
   Genes: Hanpo2_44799
   Evidence: PMID 8972574

17. dihydroxy-acid dehydratase (2,3-dihydroxy-3-methylbutanoate), EC 4.2.1.9
   (R)-2,3-dihydroxy-3-methylbutanoate → 3-methyl-2-oxobutanoate + H2O  (mitochondrion)
   Genes: Hanpo2_103051
   Evidence: PMID 14576278

18. dephospho-CoA kinase, EC 2.7.1.24
   3'-dephospho-CoA + ATP → ADP + coenzyme A + H+  (mitochondrion)
   Genes: Hanpo2_23286

19. L-aminoadipate-semialdehyde dehydrogenase (NADPH), EC 1.2.1.31, 1.2.1.95, 2.7.8.7
   ATP + H+ + L-2-aminoadipate + NADPH → AMP + diphosphate + L-allysine + NADP(+)  (cytoplasm)
   Genes: Hanpo2_15468 and OLD_sce_YGL154C
   Evidence: PMID 3928261

20. phosphopantothenate-cysteine ligase, EC 6.3.2.5
   (R)-4'-phosphopantothenic acid + CTP + L-cysteine → CMP + diphosphate + H+ + N-[(R)-4-phosphonopantothenoyl]-L-cysteine  (cytoplasm)
   Genes: Hanpo2_81537

21. phosphopantothenoylcysteine decarboxylase, EC 4.1.1.36
   H+ + N-[(R)-4-phosphonopantothenoyl]-L-cysteine → carbon dioxide + pantetheine 4'-phosphate  (cytoplasm)
   Genes: ((Hanpo2_15317 or Hanpo2_15529) and (Hanpo2_15317 or Hanpo2_15529) and Hanpo2_15529) or ((Hanpo2_15317 or Hanpo2_15529) and (Hanpo2_15317 or Hanpo2_15529)) or ((Hanpo2_15317 or Hanpo2_15529) and Hanpo2_15529) or (Hanpo2_15317 or Hanpo2_15529)

22. pantetheine-phosphate adenylyltransferase, EC 2.7.7.3
   ATP + H+ + pantetheine 4'-phosphate → 3'-dephospho-CoA + diphosphate  (cytoplasm)
   Genes: Hanpo2_91716

Genes: Hanpo2_15610, Hanpo2_15448, Hanpo2_100410, Hanpo2_15169, Hanpo2_97555, Hanpo2_44799, Hanpo2_23286, Hanpo2_103051, Hanpo2_15468, OLD_sce_YGL154C, Hanpo2_91716, Hanpo2_16185, Hanpo2_81537, Hanpo2_15317, Hanpo2_15529

Subsystem: Pantothenate and CoA biosynthesis